Reaction catalysed:
- 7-phospho-2-dehydro-3-deoxy-D-arabino-heptonate = 3-dehydroquinate + phosphate
Rhea reactions: 7-phospho-2-dehydro-3-deoxy-D-arabino-heptonate = 3-dehydroquinate + phosphate (RHEA:21968)
Cofactors recorded on its proteins: Zn(2+) (584), NAD(+) (528), Co(2+) (523), a divalent metal cation (5), Mg(2+) (1)
Pathways recorded on its proteins:
- Metabolic intermediate biosynthesis; chorismate biosynthesis; chorismate from D-erythrose 4-phosphate and phosphoenolpyruvate (835)

- Listeria monocytogenes serotype 4a (strain HCC23): aroB (B8DBZ9)
- Listeria monocytogenes serotype 4b (strain CLIP80459): aroB (C1KWM7)
- Listeria monocytogenes serotype 4b (strain F2365): aroB (Q71Y88)
- Listeria monocytogenes serovar 1/2a (strain ATCC BAA-679 / EGD-e): aroB (Q8Y5X6)
- Listeria welshimeri serovar 6b (strain ATCC 35897 / DSM 20650 / CCUG 15529 / CIP 8149 / NCTC 11857 / SLCC 5334 / V8): aroB (A0AK39)
- Lodderomyces elongisporus (strain ATCC 11503 / CBS 2605 / JCM 1781 / NBRC 1676 / NRRL YB-4239) (Yeast) (Saccharomyces elongisporus): ARO1-1 (A5H2Q8), ARO1-2 (A5H2P4)
- Lysinibacillus sphaericus (strain C3-41): aroB (B1HTD2)
- Macrococcoides caseolyticum (strain JCSC5402) (Macrococcus caseolyticus): aroB (B9E6K7)
- Malassezia globosa (strain ATCC MYA-4612 / CBS 7966) (Dandruff-associated fungus): MGL_3989 (A8QCB2)
- Mannheimia succiniciproducens (strain KCTC 0769BP / MBEL55E): aroB (Q65R35)
- Marinomonas sp. (strain MWYL1): aroB (A6W2T3)
- Mesorhizobium japonicum (strain LMG 29417 / CECT 9101 / MAFF 303099) (Mesorhizobium loti (strain MAFF 303099)): aroB (Q98FY1)
- Methylacidiphilum infernorum (isolate V4) (Methylokorus infernorum (strain V4)): aroB (B3DUF9)
- Methylococcus capsulatus (strain ATCC 33009 / NCIMB 11132 / Bath): aroB (Q60BY2)
- Microcystis aeruginosa (strain NIES-843 / IAM M-2473): aroB (B0JID6)
- Mycobacterium bovis (strain ATCC BAA-935 / AF2122/97): aroB (P0A4Z5)
- Mycobacterium leprae (strain TN): aroB (Q9CCS4)
- Mycobacterium tuberculosis (strain ATCC 25618 / H37Rv): aroB (P9WPX9)
- Mycobacterium tuberculosis (strain CDC 1551 / Oshkosh): aroB (P9WPX8)
- Mycolicibacterium gilvum (strain PYR-GCK) (Mycobacterium gilvum (strain PYR-GCK)): aroB (A4TBX8)
- Mycolicibacterium paratuberculosis (strain ATCC BAA-968 / K-10) (Mycobacterium paratuberculosis): aroB (Q741J7)
- Mycolicibacterium vanbaalenii (strain DSM 7251 / JCM 13017 / BCRC 16820 / KCTC 9966 / NRRL B-24157 / PYR-1) (Mycobacterium vanbaalenii): aroB (A1T8F5)
- Mycosarcoma maydis (Corn smut fungus) (Ustilago maydis): UMAG_03607 (Q4P8F6)
- Natranaerobius thermophilus (strain ATCC BAA-1301 / DSM 18059 / JW/NM-WN-LF): aroB (B2A259)
- Neisseria gonorrhoeae: aroB (O50468)
- Neisseria gonorrhoeae (strain ATCC 700825 / FA 1090): aroB (Q5FAD4)
- Neisseria gonorrhoeae (strain NCCP11945): aroB (B4RQ17)
- Neisseria meningitidis serogroup A / serotype 4A (strain DSM 15465 / Z2491): aroB (Q9JVW5)
- Neisseria meningitidis serogroup B (strain ATCC BAA-335 / MC58): aroB (Q9JY01)
- Neisseria meningitidis serogroup C (strain 053442): aroB (A9M1U4)
- Neisseria meningitidis serogroup C / serotype 2a (strain ATCC 700532 / DSM 15464 / FAM18): aroB (A1KS84)
- Neurospora crassa (strain ATCC 24698 / 74-OR23-1A / CBS 708.71 / DSM 1257 / FGSC 987): aro-1 (Q8X071)
- Nitratiruptor sp. (strain SB155-2): aroB (A6Q3Y3)
- Nitrobacter hamburgensis (strain DSM 10229 / NCIMB 13809 / X14): aroB (Q1QQW6)
- Nitrobacter winogradskyi (strain ATCC 25391 / DSM 10237 / CIP 104748 / NCIMB 11846 / Nb-255): aroB (Q3SVM8)
- Nitrosococcus oceani (strain ATCC 19707 / BCRC 17464 / JCM 30415 / NCIMB 11848 / C-107): aroB (Q3JEG3)
- Nitrosomonas europaea (strain ATCC 19718 / CIP 103999 / KCTC 2705 / NBRC 14298): aroB (Q82TB9)
- Nitrosomonas eutropha (strain DSM 101675 / C91 / Nm57): aroB (Q0AJ12)
- Nitrosospira multiformis (strain ATCC 25196 / NCIMB 11849 / C 71): aroB (Q2YB61)
- Nocardia farcinica (strain IFM 10152): aroB (Q5YTK6)
- Nostoc punctiforme (strain ATCC 29133 / PCC 73102): aroB (B2J913)
- Nostoc sp. (strain PCC 7120 / SAG 25.82 / UTEX 2576): aroB (Q8YVQ0)
- Oceanobacillus iheyensis (strain DSM 14371 / CIP 107618 / JCM 11309 / KCTC 3954 / HTE831): aroB (Q8EQB7)
- Opitutus terrae (strain DSM 11246 / JCM 15787 / PB90-1): aroB (B1ZQS6)
- Paenarthrobacter aurescens (strain TC1): aroB (A1R703)
- Parabacteroides distasonis (strain ATCC 8503 / DSM 20701 / CIP 104284 / JCM 5825 / NCTC 11152): aroB (A6LEZ7)
- Paracoccidioides brasiliensis (strain Pb03): PABG_02447 (C0S433)
- Paracoccidioides brasiliensis (strain Pb18): PADG_00875 (C1FYJ9)
- Paracoccidioides lutzii (strain ATCC MYA-826 / Pb01) (Paracoccidioides brasiliensis): PAAG_07102 (C1H8L1)
- Paracoccus denitrificans (strain Pd 1222): aroB (A1B1J4)
- Parastagonospora nodorum (strain SN15 / ATCC MYA-4574 / FGSC 10173) (Glume blotch fungus) (Phaeosphaeria nodorum): SNOG_01444 (Q0V3H0)
- Parasynechococcus marenigrum (strain WH8102): aroB (Q7U6M8)
- Pasteurella multocida (strain Pm70): aroB (P57924)
- Pectobacterium atrosepticum (strain SCRI 1043 / ATCC BAA-672) (Erwinia carotovora subsp. atroseptica): aroB (Q6CZQ9)
- Pectobacterium carotovorum subsp. carotovorum (strain PC1): aroB (C6DGD4)
- Pelagibacter ubique (strain HTCC1062): aroB (Q4FNG5)
- Pelobacter propionicus (strain DSM 2379 / NBRC 103807 / OttBd1): aroB (A1AQL5)
- Pelotomaculum thermopropionicum (strain DSM 13744 / JCM 10971 / SI): aroB (A5D374)
- Penicillium rubens (strain ATCC 28089 / DSM 1075 / NRRL 1951 / Wisconsin 54-1255) (Penicillium chrysogenum): aroM (B6HAA7)
- Phenylobacterium zucineum (strain HLK1): aroB (B4RG33)
- Photobacterium profundum (strain SS9): aroB (Q6LVF5)
- Photorhabdus laumondii subsp. laumondii (strain DSM 15139 / CIP 105565 / TT01) (Photorhabdus luminescens subsp. laumondii): aroB (Q7NA56)
- Picosynechococcus sp. (strain ATCC 27264 / PCC 7002 / PR-6) (Agmenellum quadruplicatum): aroB (B1XKA0)
- Picrophilus torridus (strain ATCC 700027 / DSM 9790 / JCM 10055 / NBRC 100828 / KAW 2/3): aroB (Q6L1G8)
- Pneumocystis carinii: arom (Q12659)
- Podospora anserina (strain S / ATCC MYA-4624 / DSM 980 / FGSC 10383) (Pleurage anserina): Pa_6_5280 (B2B223)
- Prochlorococcus marinus (strain AS9601): aroB (A2BQG2)
- Prochlorococcus marinus (strain MIT 9211): aroB (A9BA66)
- Prochlorococcus marinus (strain MIT 9215): aroB (A8G451)
- Prochlorococcus marinus (strain MIT 9301): aroB (A3PC83)
- Prochlorococcus marinus (strain MIT 9303): aroB (A2C9Z1)
- Prochlorococcus marinus (strain MIT 9312): aroB (Q31BK2)
- Prochlorococcus marinus (strain MIT 9313): aroB (Q7V7S1)
- Prochlorococcus marinus (strain MIT 9515): aroB (A2BW03)
- Prochlorococcus marinus (strain NATL1A): aroB (A2C1E0)
- Prochlorococcus marinus (strain NATL2A): aroB (Q46LM0)
- Prochlorococcus marinus (strain SARG / CCMP1375 / SS120): aroB (Q7VBT3)
- Prochlorococcus marinus subsp. pastoris (strain CCMP1986 / NIES-2087 / MED4): aroB (Q7V209)
- Proteus mirabilis (strain HI4320): aroB (B4F0B1)
- Protochlamydia amoebophila (strain UWE25): aroB (Q6MF52)
- Pseudarthrobacter chlorophenolicus (strain ATCC 700700 / DSM 12829 / CIP 107037 / JCM 12360 / KCTC 9906 / NCIMB 13794 / A6) (Arthrobacter chlorophenolicus): aroB (B8H8V5)
- Pseudoalteromonas atlantica (strain T6c / ATCC BAA-1087): aroB (Q15Y44)
- Pseudoalteromonas translucida (strain TAC 125): aroB (Q3IJA2)
- Pseudomonas aeruginosa (strain ATCC 15692 / DSM 22644 / CIP 104116 / JCM 14847 / LMG 12228 / 1C / PRS 101 / PAO1): aroB (P34002)
- Pseudomonas aeruginosa (strain LESB58): aroB (B7V3D1)
- Pseudomonas aeruginosa (strain UCBPP-PA14): aroB (Q02EX9)
- Pseudomonas entomophila (strain DSM 28517 / CCUG 61470 / CECT 7985 / L48): aroB (Q1IGA7)
- Pseudomonas fluorescens (strain ATCC BAA-477 / NRRL B-23932 / Pf-5): aroB (Q4KJI8)
- Pseudomonas fluorescens (strain Pf0-1): aroB (Q3KJA1)
- Pseudomonas fluorescens (strain SBW25): aroB (C3KAI3)
- Pseudomonas paraeruginosa (strain DSM 24068 / PA7) (Pseudomonas aeruginosa (strain PA7)): aroB (A6VDF9)
- Pseudomonas putida (strain ATCC 47054 / DSM 6125 / CFBP 8728 / NCIMB 11950 / KT2440): aroB (Q88CV2)
- Pseudomonas putida (strain ATCC 700007 / DSM 6899 / JCM 31910 / BCRC 17059 / LMG 24140 / F1): aroB (A5WAB1)
- Pseudomonas putida (strain W619): aroB (B1J2J5)
- Pseudomonas savastanoi pv. phaseolicola (strain 1448A / Race 6) (Pseudomonas syringae pv. phaseolicola (strain 1448A / Race 6)): aroB (Q48PH0)
- Pseudomonas syringae pv. syringae (strain B728a): aroB (Q4ZZE3)
- Pseudomonas syringae pv. tomato (strain ATCC BAA-871 / DC3000): aroB (Q87V15)
- Psychrobacter arcticus (strain DSM 17307 / VKM B-2377 / 273-4): aroB (Q4FQI3)
- Psychrobacter cryohalolentis (strain ATCC BAA-1226 / DSM 17306 / VKM B-2378 / K5): aroB (Q1Q8Q9)
- Psychromonas ingrahamii (strain DSM 17664 / CCUG 51855 / 37): aroB (A1SRB7)
- Pyricularia oryzae (strain 70-15 / ATCC MYA-4617 / FGSC 8958) (Rice blast fungus) (Magnaporthe oryzae): MGG_01128 (A4RD09)
- Pyrobaculum aerophilum (strain ATCC 51768 / DSM 7523 / JCM 9630 / CIP 104966 / NBRC 100827 / IM2): aroB (Q8ZW80)
- Pyrobaculum calidifontis (strain DSM 21063 / JCM 11548 / VA1): aroB (A3MUK4)
- Pyrobaculum islandicum (strain DSM 4184 / JCM 9189 / GEO3): aroB (A1RVE1)
- Pyrobaculum neutrophilum (strain DSM 2338 / JCM 9278 / NBRC 100436 / V24Sta) (Thermoproteus neutrophilus): aroB (B1YD64)
- Pyrococcus abyssi (strain GE5 / Orsay): aroB (Q9V1H9)
- Pyrococcus furiosus (strain ATCC 43587 / DSM 3638 / JCM 8422 / Vc1): aroB (Q8U0A8)
- Ralstonia nicotianae (strain ATCC BAA-1114 / GMI1000) (Ralstonia solanacearum): aroB (Q8XV62)
- Ralstonia pickettii (strain 12J): aroB (B2UEG9)
- Rhizobium etli (strain ATCC 51251 / DSM 11541 / JCM 21823 / NBRC 15573 / CFN 42): aroB (Q2K3L3)
- Rhizobium etli (strain CIAT 652): aroB (B3PPF1)
- Rhizobium johnstonii (strain DSM 114642 / LMG 32736 / 3841) (Rhizobium leguminosarum bv. viciae): aroB (Q1MB46)
- Rhizobium leguminosarum bv. trifolii (strain WSM2304): aroB (B5ZSI4)
- Rhizobium meliloti (strain 1021) (Ensifer meliloti) (Sinorhizobium meliloti): aroB (Q92ME7)
- Rhizobium rhizogenes (strain K84 / ATCC BAA-868) (Agrobacterium radiobacter): aroB (B9JBT6)
- Rhodococcus erythropolis (strain PR4 / NBRC 100887): aroB (C0ZZB6)
- Rhodococcus opacus (strain B4): aroB (C1B4I1)
- Rhodopirellula baltica (strain DSM 10527 / NCIMB 13988 / SH1): aroB (Q7UWN8)
- Rhodopseudomonas palustris (strain ATCC BAA-98 / CGA009): aroB (Q6NCG9)
- Rhodopseudomonas palustris (strain BisA53): aroB (Q07VC9)
- Rhodopseudomonas palustris (strain BisB18): aroB (Q21BX8)
- Rhodopseudomonas palustris (strain TIE-1): aroB (B3QAH7)
- Rhodospirillum rubrum (strain ATCC 11170 / ATH 1.1.1 / DSM 467 / LMG 4362 / NCIMB 8255 / S1): aroB (Q2RMW0)
- Rippkaea orientalis (strain PCC 8801 / RF-1) (Cyanothece sp. (strain PCC 8801)): aroB (B7K660)
- Roseobacter denitrificans (strain ATCC 33942 / OCh 114) (Erythrobacter sp. (strain OCh 114)) (Roseobacter denitrificans): aroB (Q164J6)
- Ruegeria pomeroyi (strain ATCC 700808 / DSM 15171 / DSS-3) (Silicibacter pomeroyi): aroB (Q5LSX9)
- Ruegeria sp. (strain TM1040) (Silicibacter sp.): aroB (Q1GGQ1)
- Ruminiclostridium cellulolyticum (strain ATCC 35319 / DSM 5812 / JCM 6584 / H10) (Clostridium cellulolyticum): aroB (B8I359)
- Ruthia magnifica subsp. Calyptogena magnifica: aroB (A1AW10)
- Saccharolobus solfataricus (strain ATCC 35092 / DSM 1617 / JCM 11322 / P2) (Sulfolobus solfataricus): aroB (Q980I9)
- Saccharomyces cerevisiae (strain ATCC 204508 / S288c) (Baker's yeast): ARO1 (P08566)
- Saccharomyces cerevisiae (strain JAY291) (Baker's yeast): ARO1 (C7GIN5)
- Saccharomyces cerevisiae (strain Lalvin EC1118 / Prise de mousse) (Baker's yeast): ARO1 (C8Z543)
- Saccharomyces cerevisiae (strain RM11-1a) (Baker's yeast): ARO1 (B3LGE9)
- Saccharomyces cerevisiae (strain YJM789) (Baker's yeast): ARO1 (A6ZY89)
- Saccharophagus degradans (strain 2-40 / ATCC 43961 / DSM 17024): aroB (Q21H84)
- Saccharopolyspora erythraea (strain ATCC 11635 / DSM 40517 / JCM 4748 / NBRC 13426 / NCIMB 8594 / NRRL 2338): aroB (A4FBE8)
- Salinibacter ruber (strain DSM 13855 / M31): aroB (Q2S2D3)
- Salmonella agona (strain SL483): aroB (B5F8K0)
- Salmonella arizonae (strain ATCC BAA-731 / CDC346-86 / RSK2980): aroB (A9MMD9)
- Salmonella choleraesuis (strain SC-B67): aroB (Q57IY8)
- Salmonella dublin (strain CT_02021853): aroB (B5FJQ9)
- Salmonella enteritidis PT4 (strain P125109): aroB (B5R2D5)
- Salmonella gallinarum (strain 287/91 / NCTC 13346): aroB (B5R7M8)
- Salmonella heidelberg (strain SL476): aroB (B4TKR2)
- Salmonella newport (strain SL254): aroB (B4SVI8)
- Salmonella paratyphi A (strain AKU_12601): aroB (B5BH29)
- Salmonella paratyphi A (strain ATCC 9150 / SARB42): aroB (Q5PLX2)
- Salmonella paratyphi B (strain ATCC BAA-1250 / SPB7): aroB (A9MT55)
- Salmonella paratyphi C (strain RKS4594): aroB (C0Q0G1)
- Salmonella schwarzengrund (strain CVM19633): aroB (B4TY46)
- Salmonella typhi: aroB (Q8Z205)
- Salmonella typhimurium (strain LT2 / SGSC1412 / ATCC 700720): aroB (P77980)
- Scheffersomyces stipitis (strain ATCC 58785 / CBS 6054 / NBRC 10063 / NRRL Y-11545) (Yeast) (Pichia stipitis): ARO1 (A3LSZ2)
- Schizosaccharomyces japonicus (strain yFS275 / FY16936) (Fission yeast): aro1 (B6JVD0)
- Schizosaccharomyces pombe (strain 972 / ATCC 24843) (Fission yeast): aro1 (Q9P7R0)
- Sclerotinia sclerotiorum (White mold) (Whetzelinia sclerotiorum): Q5XNP0
- Sclerotinia sclerotiorum (strain ATCC 18683 / 1980 / Ss-1) (White mold) (Whetzelinia sclerotiorum): SS1G_13550 (A7F7H0)
- Serratia proteamaculans (strain 568): aroB (A8GKQ7)
- Shewanella amazonensis (strain ATCC BAA-1098 / SB2B): aroB (A1SB13)
- Shewanella baltica (strain OS155 / ATCC BAA-1091): aroB (A3DA14)
- Shewanella baltica (strain OS185): aroB (A6WTR1)
- Shewanella baltica (strain OS195): aroB (A9L694)
- Shewanella baltica (strain OS223): aroB (B8EBF1)
- Shewanella denitrificans (strain OS217 / ATCC BAA-1090 / DSM 15013): aroB (Q12SL8)
- Shewanella frigidimarina (strain NCIMB 400): aroB (Q088S6)
- Shewanella halifaxensis (strain HAW-EB4): aroB (B0TL76)
- Shewanella loihica (strain ATCC BAA-1088 / PV-4): aroB (A3Q9D8)
- Shewanella oneidensis (strain ATCC 700550 / JCM 31522 / CIP 106686 / LMG 19005 / NCIMB 14063 / MR-1): aroB (Q8EK19)
- Shewanella pealeana (strain ATCC 700345 / ANG-SQ1): aroB (A8GZ30)
- Shewanella piezotolerans (strain WP3 / JCM 13877): aroB (B8CNI9)
- Shewanella putrefaciens (strain CN-32 / ATCC BAA-453): aroB (A4YBT0)
- Shewanella sediminis (strain HAW-EB3): aroB (A8G195)
- Shewanella sp. (strain ANA-3): aroB (A0L242)
- Shewanella sp. (strain MR-4): aroB (Q0HDV7)
- Shewanella sp. (strain MR-7): aroB (Q0I052)
- Shewanella sp. (strain W3-18-1): aroB (A1RPQ6)
- Shewanella woodyi (strain ATCC 51908 / MS32): aroB (B1KP72)
- Shigella boydii serotype 18 (strain CDC 3083-94 / BS512): aroB (B2U3J5)
- Shigella boydii serotype 4 (strain Sb227): aroB (Q31VP5)
- Shigella dysenteriae serotype 1 (strain Sd197): aroB (Q32AK1)
- Shigella flexneri: aroB (Q83PX0)
- Shigella flexneri serotype 5b (strain 8401): aroB (Q0SZS9)
- Shigella sonnei (strain Ss046): aroB (Q3YWN4)
- Shouchella clausii (strain KSM-K16) (Alkalihalobacillus clausii): aroB (Q5WGS7)
- Sinorhizobium medicae (strain WSM419) (Ensifer medicae): aroB (A6UCL4)
- Sodalis glossinidius (strain morsitans): aroB (Q2NQJ2)
- Solanum lycopersicum (Tomato) (Lycopersicon esculentum): DHQS (Q8RU74)
- Solibacter usitatus (strain Ellin6076): aroB (Q01Q15)
- Sordaria macrospora (strain ATCC MYA-333 / DSM 997 / K(L3346) / K-hell): SMAC_02366 (D1ZA70)
- Staphylococcus aureus (strain COL): aroB (Q5HFV8)
- Staphylococcus aureus (strain JH1): aroB (A6U1T4)
- Staphylococcus aureus (strain JH9): aroB (A5ISZ5)
- Staphylococcus aureus (strain MRSA252): aroB (Q6GGU4)
- Staphylococcus aureus (strain MSSA476): aroB (Q6G997)
- Staphylococcus aureus (strain MW2): aroB (Q8NWN4)
- Staphylococcus aureus (strain Mu3 / ATCC 700698): aroB (A7X2G6)
- Staphylococcus aureus (strain Mu50 / ATCC 700699): aroB (P63617)
- Staphylococcus aureus (strain N315): aroB (P63618)
- Staphylococcus aureus (strain NCTC 8325 / PS 47): aroB (Q2FYH0)
- Staphylococcus aureus (strain Newman): aroB (A6QH16)
- Staphylococcus aureus (strain USA300 / TCH1516): aroB (A8Z445)
- Staphylococcus aureus (strain USA300): aroB (Q2FGX5)
- Staphylococcus aureus (strain bovine RF122 / ET3-1): aroB (Q2YY89)
- Staphylococcus carnosus (strain TM300): aroB (B9DNV1)
- Staphylococcus epidermidis (strain ATCC 12228 / FDA PCI 1200): aroB (Q8CP68)
- Staphylococcus epidermidis (strain ATCC 35984 / DSM 28319 / BCRC 17069 / CCUG 31568 / BM 3577 / RP62A): aroB (Q5HP78)
- Staphylococcus haemolyticus (strain JCSC1435): aroB (Q4L6G9)
- Staphylococcus saprophyticus subsp. saprophyticus (strain ATCC 15305 / DSM 20229 / NCIMB 8711 / NCTC 7292 / S-41): aroB (Q49XS1)
- Streptococcus agalactiae serotype III (strain NEM316): aroB (Q8E4F3)
- Streptococcus agalactiae serotype Ia (strain ATCC 27591 / A909 / CDC SS700): aroB (Q3K0D4)
- Streptococcus agalactiae serotype V (strain ATCC BAA-611 / 2603 V/R): aroB (Q8DYU5)
- Streptococcus equi subsp. equi (strain 4047): aroB (C0MC29)
- Streptococcus equi subsp. zooepidemicus (strain H70): aroB (C0MHD7)
- Streptococcus gordonii (strain Challis / ATCC 35105 / BCRC 15272 / CH1 / DL1 / V288): aroB (A8AXZ4)
- Streptococcus mutans serotype c (strain ATCC 700610 / UA159): aroB (Q8DUW2)
- Streptococcus pneumoniae (strain 70585): aroB (C1C7X6)
- Streptococcus pneumoniae (strain ATCC 700669 / Spain 23F-1): aroB (B8ZKM4)
- Streptococcus pneumoniae (strain ATCC BAA-255 / R6): aroB (Q8DPD1)
- Streptococcus pneumoniae (strain CGSP14): aroB (B2IQJ3)
- Streptococcus pneumoniae (strain Hungary19A-6): aroB (B1ICH6)
- Streptococcus pneumoniae (strain JJA): aroB (C1CEW4)
- Streptococcus pneumoniae (strain P1031): aroB (C1CL84)
- Streptococcus pneumoniae (strain Taiwan19F-14): aroB (C1CQY0)
- Streptococcus pneumoniae serotype 19F (strain G54): aroB (B5E5N3)
- Streptococcus pneumoniae serotype 2 (strain D39 / NCTC 7466): aroB (Q04JX2)
- Streptococcus pneumoniae serotype 4 (strain ATCC BAA-334 / TIGR4): aroB (Q97Q56)
- Streptococcus pyogenes serotype M1: aroB (Q99YR3)
- Streptococcus pyogenes serotype M18 (strain MGAS8232): aroB (Q8P036)
- Streptococcus pyogenes serotype M28 (strain MGAS6180): aroB (Q48S61)
- Streptococcus pyogenes serotype M3 (strain ATCC BAA-595 / MGAS315): aroB (P0CZ80)
- Streptococcus pyogenes serotype M3 (strain SSI-1): aroB (P0CZ81)
- Streptococcus pyogenes serotype M49 (strain NZ131): aroB (B5XME6)
- Streptococcus pyogenes serotype M5 (strain Manfredo): aroB (A2RDH0)
- Streptococcus pyogenes serotype M6 (strain ATCC BAA-946 / MGAS10394): aroB (Q5XAW2)
- Streptococcus sanguinis (strain SK36): aroB (A3CNV7)
- Streptococcus suis (strain 05ZYH33): aroB (A4VVS9)
- Streptococcus suis (strain 98HAH33): aroB (A4W236)
- Streptococcus thermophilus (strain ATCC BAA-250 / LMG 18311): aroB (Q5M556)
- Streptococcus thermophilus (strain ATCC BAA-491 / LMD-9): aroB (Q03LH4)
- Streptococcus thermophilus (strain CNRZ 1066): aroB (Q5M0M0)
- Streptomyces avermitilis (strain ATCC 31267 / DSM 46492 / JCM 5070 / NBRC 14893 / NCIMB 12804 / NRRL 8165 / MA-4680): aroB (Q827R8)
- Streptomyces coelicolor (strain ATCC BAA-471 / A3(2) / M145): aroB (Q9KXQ6)
- Stutzerimonas stutzeri (strain A1501) (Pseudomonas stutzeri): aroB (A4VH14)
- Sulfolobus acidocaldarius (strain ATCC 33909 / DSM 639 / JCM 8929 / NBRC 15157 / NCIMB 11770): aroB (Q4JC76)
- Sulfurimonas denitrificans (strain ATCC 33889 / DSM 1251) (Thiomicrospira denitrificans (strain ATCC 33889 / DSM 1251)): aroB (Q30RT3)
- Sulfurisphaera tokodaii (strain DSM 16993 / JCM 10545 / NBRC 100140 / 7) (Sulfolobus tokodaii): aroB (Q96Y96)
- Sulfurovum sp. (strain NBC37-1): aroB (A6Q908)
- Symbiobacterium thermophilum (strain DSM 24528 / JCM 14929 / IAM 14863 / T): aroB (Q67N10)
- Synechococcus sp. (strain ATCC 27144 / PCC 6301 / SAUG 1402/1) (Anacystis nidulans): aroB (Q5N3D4)
- Synechococcus sp. (strain CC9605): aroB (Q3AJM8)
- Synechocystis sp. (strain ATCC 27184 / PCC 6803 / Kazusa): aroB (P73997)
- Syntrophotalea carbinolica (strain DSM 2380 / NBRC 103641 / GraBd1) (Pelobacter carbinolicus): aroB (Q3A2N6)
- Talaromyces marneffei (strain ATCC 18224 / CBS 334.59 / QM 7333) (Penicillium marneffei): aroM-1 (B6QWH9), aroM-2 (B6QCA7)
- Talaromyces stipitatus (strain ATCC 10500 / CBS 375.48 / QM 6759 / NRRL 1006) (Penicillium stipitatum): aroM (B8M0U4)
- Teredinibacter turnerae (strain ATCC 39867 / T7901): aroB (C5BRJ7)
- Thanatephorus cucumeris (Black scurf of potato) (Rhizoctonia solani): Q8J294
- Thermoanaerobacter pseudethanolicus (strain ATCC 33223 / 39E) (Clostridium thermohydrosulfuricum): aroB (B0K924)
- Thermoanaerobacter sp. (strain X514): aroB (B0K0I7)
- Thermobifida fusca (strain YX): aroB (Q47QY7)
- Thermococcus kodakarensis (strain ATCC BAA-918 / JCM 12380 / KOD1) (Pyrococcus kodakaraensis (strain KOD1)): aroB (Q5JFX1)
- Thermodesulfovibrio yellowstonii (strain ATCC 51303 / DSM 11347 / YP87): aroB (B5YHI4)
- Thermoplasma acidophilum (strain ATCC 25905 / DSM 1728 / JCM 9062 / NBRC 15155 / AMRC-C165): aroB (Q9HLE3)
- Thermoplasma volcanium (strain ATCC 51530 / DSM 4299 / JCM 9571 / NBRC 15438 / GSS1): aroB (Q978S6)
- Thermosynechococcus vestitus (strain NIES-2133 / IAM M-273 / BP-1): aroB (Q8DKS3)
- Thermotoga maritima (strain ATCC 43589 / DSM 3109 / JCM 10099 / NBRC 100826 / MSB8): aroKB (Q9WYI3)
- Thioalkalivibrio sulfidiphilus (strain HL-EbGR7): aroB (B8GPV3)
- Thiobacillus denitrificans (strain ATCC 25259 / T1): aroB (Q3SLY4)
- Tolumonas auensis (strain DSM 9187 / NBRC 110442 / TA 4): aroB (C4LB07)
- Trichormus variabilis (strain ATCC 29413 / PCC 7937) (Anabaena variabilis): aroB (Q3M4V2)
- Tropheryma whipplei (strain TW08/27) (Whipple's bacillus): aroB (Q83HU4)
- Tropheryma whipplei (strain Twist) (Whipple's bacillus): aroB (Q83GD7)
- Uncinocarpus reesii (strain UAMH 1704) (Gymnoascus siglerae): UREG_07217 (C4JYG6)
- Verticillium alfalfae (strain VaMs.102 / ATCC MYA-4576 / FGSC 10136) (Verticillium wilt of alfalfa) (Verticillium albo-atrum): VDBG_03429 (C9SE96)
- Vesicomyosocius okutanii subsp. Calyptogena okutanii (strain HA): aroB (A5CX62)
- Vibrio atlanticus (strain LGP32) (Vibrio splendidus (strain Mel32)): aroB (B7VLJ6)
- Vibrio campbellii (strain ATCC BAA-1116): aroB (A7MSY2)
- Vibrio cholerae serotype O1 (strain ATCC 39315 / El Tor Inaba N16961): aroB (Q9KNV2)
- Vibrio parahaemolyticus serotype O3:K6 (strain RIMD 2210633): aroB (Q87L68)
- Vibrio vulnificus (strain CMCP6): aroB (Q8DCM0)
- Vibrio vulnificus (strain YJ016): aroB (Q7MH84)
- Wolinella succinogenes (strain ATCC 29543 / DSM 1740 / CCUG 13145 / JCM 31913 / LMG 7466 / NCTC 11488 / FDC 602W) (Vibrio succinogenes): aroB (Q7M8N9)
- Xanthomonas campestris pv. campestris (strain 8004): aroB (Q4UX86)
- Xanthomonas campestris pv. campestris (strain ATCC 33913 / DSM 3586 / NCPPB 528 / LMG 568 / P 25): aroB (Q8P6X3)
- Xanthomonas citri pv. citri (strain 306): aroB (Q8PI87)
- Xanthomonas euvesicatoria pv. vesicatoria (strain 85-10) (Xanthomonas campestris pv. vesicatoria): aroB (Q3BQS1)
- Xanthomonas oryzae pv. oryzae (strain KACC10331 / KXO85): aroB (Q5H3H4)
- Xanthomonas oryzae pv. oryzae (strain MAFF 311018): aroB (Q2P6C9)
- Xanthomonas oryzae pv. oryzae (strain PXO99A): aroB (B2SKP5)
- Xylella fastidiosa (strain 9a5c): aroB (Q9PDP5)
- Xylella fastidiosa (strain M12): aroB (B0U6C7)
- Xylella fastidiosa (strain M23): aroB (B2I9G0)
- Xylella fastidiosa (strain Temecula1 / ATCC 700964): aroB (Q87DU9)
- Yarrowia lipolytica (strain CLIB 122 / E 150) (Yeast) (Candida lipolytica): ARO1 (Q6C1X5)
- Yersinia pestis: aroB (Q8ZJF6)
- Yersinia pestis (strain Pestoides F): aroB (A4TGU2)
- Yersinia pestis bv. Antiqua (strain Angola): aroB (A9R4A9)
- Yersinia pestis bv. Antiqua (strain Antiqua): aroB (Q1C2P3)
- Yersinia pestis bv. Antiqua (strain Nepal516): aroB (Q1CCP0)
- Yersinia pseudotuberculosis serotype I (strain IP32953): aroB (Q664M0)
- Yersinia pseudotuberculosis serotype IB (strain PB1/+): aroB (B2K5T4)
- Yersinia pseudotuberculosis serotype O:1b (strain IP 31758): aroB (A7FNT5)
- Yersinia pseudotuberculosis serotype O:3 (strain YPIII): aroB (B1JIQ4)
- Zygosaccharomyces rouxii (Yeast) (Saccharomyces rouxii): ARO1 (C5DVG6)
- Zymomonas mobilis subsp. mobilis (strain ATCC 31821 / ZM4 / CP4): aroB (Q5NPY8)

This is EC 4.2.3.4, 3-dehydroquinate synthase.
Other names: 3-dehydroquinate synthetase; 5-dehydroquinate synthase; 5-dehydroquinic acid synthetase; dehydroquinate synthase
Class: Lyases (EC 4.-.-.-) > Carbon-oxygen lyases (EC 4.2.-.-) > Acting on phosphates (EC 4.2.3.-)
Comments:
- The hydrogen atoms on C-7 of the substrate are retained on C-2 of the products.
- Formerly EC 4.6.1.3. (part 2 of 2)
